MNXR206022: reaction in the MetaNetX namespace

Reaction: lovastatin-hydroxyacid form (MNXM1372799) + O2 (MNXM735438) + NADPH (MNXM738702) = NADP(+) (MNXM5) + 6'-exomethylene-lovastatin-acid form (MNXM744469) + 2 H2O (WATER)
Not balanced or not checked.

The same reaction in each source database:
- VMH LVSTACOXD6MEhep: O2 + h + Nicotinamide adenine dinucleotide phosphate - reduced + lovastatin-hydroxyacid form => 2 Water + Nicotinamide adenine dinucleotide phosphate + 6-exomethylene-lovastatin-acid form
